Caption: The proposed roles of VID28 in the Vid pathway. Vid28p is distributed in the Vid vesicle-enriched fraction and interacts with other vesicle proteins including Sec28p, Vid24p, and Vid30p. Vid vesicles may exist in two forms. When the VID28 gene was deleted or mutated, FBPase and Vid24p were in the Vid vesicle fraction, but they failed to co-localize with actin patches. These results suggest that small vesicles were formed. However, they failed to aggregate. We propose that VID28 is required for Vid vesicles to aggregate to form clusters. When clusters cannot form, Sec28p, Vid24p, and Vid30p appear in the extracellular fraction. FBPase was in the extracellular fraction in both the wild-type cells and the Δvid28 cells, suggesting that the presence of FBPase in the extracellular fraction is independent of the VID28 gene. Levels of FBPase, Sec28p, Vid24p, and Vid30p in the extracellular fraction decreased rapidly in response to glucose. Therefore, VID28 is unlikely to be involved in the decline of these proteins in the extracellular fraction.
Paper: Vid28 Protein Is Required for the Association of Vacuole Import and Degradation (Vid) Vesicles with Actin Patches and the Retention of Vid Vesicle Proteins in the Intracellular Fraction. Bennett J. Giardina, et al. J Biol Chem. 2013 Apr 26;288(17):11636-11648. PMC3636855, F11
Pathway figure: Proposed roles of VID28 in the Vid pathway
